RHEA:42188: 3beta-hydroxy-5alpha-androstan-17-one + NAD(+) = 5alpha-androstan-3,17-dione + NADH + H(+)

Left side:
- 3beta-hydroxy-5alpha-androstan-17-one [epiandrosterone]: CHEBI:541975; formula C19H30O2, charge 0; SMILES C[C@]12CC[C@H](O)C[C@@H]1CC[C@@H]1[C@@H]2CC[C@]2(C)C(=O)CC[C@@H]12
- NAD(+) [NAD(1−)]: CHEBI:57540; formula C21H26N7O14P2, charge -1; SMILES NC(=O)c1ccc[n+]([C@@H]2O[C@H](COP(=O)([O-])OP(=O)([O-])OC[C@H]3O[C@@H](n4cnc5c(N)ncnc54)[C@H](O)[C@@H]3O)[C@@H](O)[C@H]2O)c1
Right side:
- 5alpha-androstan-3,17-dione [5α-androstane-3,17-dione]: CHEBI:15994; formula C19H28O2, charge 0; SMILES C[C@]12CCC(=O)C[C@@H]1CC[C@@H]1[C@@H]2CC[C@]2(C)C(=O)CC[C@@H]12
- NADH [NADH(2−)]: CHEBI:57945; formula C21H27N7O14P2, charge -2; SMILES NC(=O)C1=CN([C@@H]2O[C@H](COP(=O)([O-])OP(=O)([O-])OC[C@H]3O[C@@H](n4cnc5c(N)ncnc54)[C@H](O)[C@@H]3O)[C@@H](O)[C@H]2O)C=CC1
- H(+) [hydron]: CHEBI:15378; formula H, charge 1; SMILES [H+]
Reaction SMILES (left to right): [H][C@@]12CC[C@]3([H])[C@]([H])(CC[C@]4(C)C(=O)CC[C@@]34[H])[C@@]1(C)CC[C@H](O)C2.NC(=O)C1=CC=C[N+]([C@@H]2O[C@H](COP(=O)([O-])OP(=O)([O-])OC[C@H]3O[C@@H](N4C=NC5=C4N=CN=C5N)[C@H](O)[C@@H]3O)[C@@H](O)[C@H]2O)=C1>>[H][C@@]12CC[C@]3([H])[C@]([H])(CC[C@]4(C)C(=O)CC[C@@]34[H])[C@@]1(C)CCC(=O)C2.NC(=O)C1=CN([C@@H]2O[C@H](COP(=O)([O-])OP(=O)([O-])OC[C@H]3O[C@@H](N4C=NC5=C4N=CN=C5N)[C@H](O)[C@@H]3O)[C@@H](O)[C@H]2O)C=CC1.[H+]
Status: approved, chemically balanced.
Gene Ontology function: GO:0004022 alcohol dehydrogenase (NAD+) activity
Specific form of: a 3beta-hydroxysteroid + NAD(+) = a 3-oxosteroid + NADH + H(+) (RHEA:81603)

Enzymes curated in Swiss-Prot (4 proteins, 4 organisms):
- Homo sapiens (Human): HSD17B6, 17-beta-hydroxysteroid dehydrogenase type 6 (O14756; physiological direction right-to-left; experimental; PMID:10896656, PMID:11360992, PMID:11513953)
- Bos taurus (Bovine): HSD17B6, 17-beta-hydroxysteroid dehydrogenase type 6 (Q3T001; physiological direction right-to-left; by similarity)
- Mus musculus (Mouse): Hsd17b6, 17-beta-hydroxysteroid dehydrogenase type 6 (Q9R092; physiological direction right-to-left; by similarity)
- Rattus norvegicus (Rat): Hsd17b6, 17-beta-hydroxysteroid dehydrogenase type 6 (O54753; physiological direction right-to-left; by similarity)

Literature: PMID:11360992
